Kinetic measurements of one enzymatic reaction
Homo sapiens: adenylate kinase (EC 2.7.4.3). Source: Adenosine triphosphate-adenosine-5`-monophosphate phosphotransferase from normal  human liver mitochondria. Isolation, chemical properties, and immunochemical comparison with Duchenne dystrophic serum aberrant adenylate kinase (PMID 6182143).
  forward direction; tissue liver; concentration(ATP-gamma-S) 0.003 M, Kd(ADP-gamma-S) 5.7e-07 M, concentration(AMP) 0.001 M, specific enz. activity 0.00467 mol s^-1 g^-1, Vmax 0.0117 mol s^-1 g^-1

Reaction: AMP + Adenosine 5-O-(3-thiotriphosphate) <-> ADP + Adenosine 5-O-(3-thiodiphosphate) (SABIO-RK)